Participants:
- a (3R,4R)-3-[(1R)-1-hydroxyalkyl]-4-(hydroxymethyl)oxolan-2-one [(3R,4R)-3-[(1R)-1-hydroxyalkyl]-4-(hydroxymethyl)oxolan-2-one]: CHEBI:155999; formula C7H11O4R, charge 0; SMILES *C[C@@H](O)[C@@H]1C(=O)OC[C@H]1CO
- NADP(+) [NADP(3−)]: CHEBI:58349; formula C21H25N7O17P3, charge -3; SMILES NC(=O)c1ccc[n+]([C@@H]2O[C@H](COP(=O)([O-])OP(=O)([O-])OC[C@H]3O[C@@H](n4cnc5c(N)ncnc54)[C@H](OP(=O)([O-])[O-])[C@@H]3O)[C@@H](O)[C@H]2O)c1
- a (3R,4R)-3-alkanoyl-4-(hydroxymethyl)oxolan-2-one [(3R,4R)-3-acyl-4-(hydroxymethyl)oxolan-2-one]: CHEBI:138441; formula C7H9O4R, charge 0; SMILES *CC(=O)[C@@H]1C(=O)OC[C@H]1CO
- NADPH [NADPH(4−)]: CHEBI:57783; formula C21H26N7O17P3, charge -4; SMILES NC(=O)C1=CN([C@@H]2O[C@H](COP(=O)([O-])OP(=O)([O-])OC[C@H]3O[C@@H](n4cnc5c(N)ncnc54)[C@H](OP(=O)([O-])[O-])[C@@H]3O)[C@@H](O)[C@H]2O)C=CC1
- H(+) [hydron]: CHEBI:15378; formula H, charge 1; SMILES [H+]
Reaction SMILES (left to right): *C[C@@H](O)[C@]1([H])C(=O)OC[C@@]1([H])CO.NC(=O)C1=CC=C[N+]([C@@H]2O[C@H](COP(=O)([O-])OP(=O)([O-])OC[C@H]3O[C@@H](N4C=NC5=C4N=CN=C5N)[C@H](OP(=O)([O-])[O-])[C@@H]3O)[C@@H](O)[C@H]2O)=C1>>*CC(=O)[C@]1([H])C(=O)OC[C@@]1([H])CO.NC(=O)C1=CN([C@@H]2O[C@H](COP(=O)([O-])OP(=O)([O-])OC[C@H]3O[C@@H](N4C=NC5=C4N=CN=C5N)[C@H](OP(=O)([O-])[O-])[C@@H]3O)[C@@H](O)[C@H]2O)C=CC1.[H+]
Status: approved, chemically balanced.

Literature: PMID:29510026

These participants make up RHEA:65068: a (3R,4R)-3-[(1R)-1-hydroxyalkyl]-4-(hydroxymethyl)oxolan-2-one + NADP(+) = a (3R,4R)-3-alkanoyl-4-(hydroxymethyl)oxolan-2-one + NADPH + H(+)
Cross-references: MetaCyc RXN-18656
